Organism: Triticum aestivum (Wheat)

Sub-pathway: alpha-D-mannose 1-phosphate from D-fructose 6-phosphate
Step 2 of 2: Phosphomannomutase, gene PMM, UniProt Q1W374, EC 5.4.2.8
  alpha-D-mannose 1-phosphate = D-mannose 6-phosphate [RHEA:11140] PMID:20920368
  Cofactors: Mg(2+)
  Location: Cytoplasm
  Evidence for the pathway: curator inference

Pathway: GDP-alpha-D-mannose biosynthesis (nucleotide-sugar biosynthesis) in Triticum aestivum (Wheat).
